Generation of second messenger pathway
Alternative paths in HIV-1 targeted human signal transduction pathways. Sivaraman Balakrishnan, et al. BMC Genomics. 2009;10(Suppl 3):S30-S30. PMC2788384, F4

Generation of second messenger pathway. This is the same pathway as the one shown in Figure 3, but processed and visualized using cytoscape software []. The network of interactions is shown and the proteins that are either targeted by HIV-1, are an siRNA gene or are a drug target are highlighted in color: Purple - HIV-1 target according to Group 1; Blue - siRNA gene; Red - drug target; Yellow - drug, si-RNA and HIV-1 target; Green - si-RNA and drug target; Silver - drug and HIV-1 target; Brown - siRNA and HIV-1 target. Highlighted in green is one path leading from an input to an output node, and which is intercepted by an HIV-1 interaction.
